Participants:
- (2E,4E)-hexadienoyl-CoA [trans,trans-2,4-hexadienoyl-CoA(4−)]: CHEBI:84788; formula C27H38N7O17P3S, charge -4; SMILES C/C=C/C=C/C(=O)SCCNC(=O)CCNC(=O)[C@H](O)C(C)(C)COP(=O)([O-])OP(=O)([O-])OC[C@H]1O[C@@H](n2cnc3c(N)ncnc32)[C@H](O)[C@@H]1OP(=O)([O-])[O-]
- NADPH [NADPH(4−)]: CHEBI:57783; formula C21H26N7O17P3, charge -4; SMILES NC(=O)C1=CN([C@@H]2O[C@H](COP(=O)([O-])OP(=O)([O-])OC[C@H]3O[C@@H](n4cnc5c(N)ncnc54)[C@H](OP(=O)([O-])[O-])[C@@H]3O)[C@@H](O)[C@H]2O)C=CC1
- H(+) [hydron]: CHEBI:15378; formula H, charge 1; SMILES [H+]
- (3E)-hexenoyl-CoA [trans-3-hexenoyl-CoA(4−)]: CHEBI:84790; formula C27H40N7O17P3S, charge -4; SMILES CC/C=C/CC(=O)SCCNC(=O)CCNC(=O)[C@H](O)C(C)(C)COP(=O)([O-])OP(=O)([O-])OC[C@H]1O[C@@H](n2cnc3c(N)ncnc32)[C@H](O)[C@@H]1OP(=O)([O-])[O-]
- NADP(+) [NADP(3−)]: CHEBI:58349; formula C21H25N7O17P3, charge -3; SMILES NC(=O)c1ccc[n+]([C@@H]2O[C@H](COP(=O)([O-])OP(=O)([O-])OC[C@H]3O[C@@H](n4cnc5c(N)ncnc54)[C@H](OP(=O)([O-])[O-])[C@@H]3O)[C@@H](O)[C@H]2O)c1
Reaction SMILES (left to right): C/C=C/C=C/C(=O)SCCNC(=O)CCNC(=O)[C@H](O)C(C)(C)COP(=O)([O-])OP(=O)([O-])OC[C@H]1O[C@@H](N2C=NC3=C2N=CN=C3N)[C@H](O)[C@@H]1OP(=O)([O-])[O-].NC(=O)C1=CN([C@@H]2O[C@H](COP(=O)([O-])OP(=O)([O-])OC[C@H]3O[C@@H](N4C=NC5=C4N=CN=C5N)[C@H](OP(=O)([O-])[O-])[C@@H]3O)[C@@H](O)[C@H]2O)C=CC1.[H+]>>CC/C=C/CC(=O)SCCNC(=O)CCNC(=O)[C@H](O)C(C)(C)COP(=O)([O-])OP(=O)([O-])OC[C@H]1O[C@@H](N2C=NC3=C2N=CN=C3N)[C@H](O)[C@@H]1OP(=O)([O-])[O-].NC(=O)C1=CC=C[N+]([C@@H]2O[C@H](COP(=O)([O-])OP(=O)([O-])OC[C@H]3O[C@@H](N4C=NC5=C4N=CN=C5N)[C@H](OP(=O)([O-])[O-])[C@@H]3O)[C@@H](O)[C@H]2O)=C1
Status: approved, chemically balanced.

Enzymes curated in Swiss-Prot (7 proteins, 5 organisms):
- Homo sapiens (Human): DECR1, 2,4-dienoyl-CoA reductase [(3E)-enoyl-CoA-producing], mitochondrial (Q16698; physiological direction left-to-right; experimental; PMID:15531764, PMID:26474213)
- Mus musculus (Mouse): Decr1, 2,4-dienoyl-CoA reductase [(3E)-enoyl-CoA-producing], mitochondrial (Q9CQ62; by similarity); Decr2, Peroxisomal 2,4-dienoyl-CoA reductase [(3E)-enoyl-CoA-producing] (Q9WV68; experimental; PMID:10464321)
- Rattus norvegicus (Rat): Decr1, 2,4-dienoyl-CoA reductase [(3E)-enoyl-CoA-producing], mitochondrial (Q64591; by similarity); Decr2, Peroxisomal 2,4-dienoyl-CoA reductase [(3E)-enoyl-CoA-producing] (Q9Z2M4; experimental; PMID:11514237)
- Danio rerio (Zebrafish) (Brachydanio rerio): decr2, Peroxisomal 2,4-dienoyl-CoA reductase [(3E)-enoyl-CoA-producing] (Q6NV34; by similarity)
- Pongo abelii (Sumatran orangutan) (Pongo pygmaeus abelii): DECR2, Peroxisomal 2,4-dienoyl-CoA reductase [(3E)-enoyl-CoA-producing] (Q5RBV3; by similarity)

Literature: PMID:11514237, PMID:15531764

These participants make up RHEA:44912: (2E,4E)-hexadienoyl-CoA + NADPH + H(+) = (3E)-hexenoyl-CoA + NADP(+)
Specific form of: a (2E,4E)-dienoyl-CoA + NADPH + H(+) = a 4,5-saturated-(3E)-enoyl-CoA + NADP(+) (RHEA:45912)
